EC 1.15.1.2: superoxide reductase (BRENDA) (part 1 of 4)
Reaction: superoxide + reduced rubredoxin + 2 H+ = H2O2 + oxidized rubredoxin
Class: Oxidoreductases > Acting on superoxide as acceptor > Acting on superoxide as acceptor (only sub-subclass identified to date)
Synonyms: 1Fe SOR, 1Fe-SOR, 1Fe-superoxide reductase, 2Fe-SOR, class I SOR, class I superoxide reductase, cytochrome c–superoxide oxidoreductase, desulfoferrodoxin, desulforedoxin, Dfx, Fe-SOR, MM_0632, More, neelaredoxin, neelaredoxin-type SOR, Nlr, rubredoxin oxidoreductase, SOR, superoxide reductase, two-iron superoxide reductase, Zn/Fe-SOR
BRENDA pathways: non-pathway related

Protein:
- Desulfarculus baarsii, Desulfovibrio vulgaris, Pyrococcus furiosus, Archaeoglobus fulgidus, Treponema pallidum, synthetic construct, Methanothermobacter thermautotrophicus, Desulfovibrio desulfuricans, Treponema palladium, Nanoarchaeum equitans, Megalodesulfovibrio gigas, Desulfovibrio vulgaris Hildenborough, Treponema denticola, Treponema denticola 35405, Giardia intestinalis, Giardia intestinalis WB clone C6, Ignicoccus hospitalis, Desulfarculus baarsii ATCC 33931 / DSM 2075 / VKM B-1802 / 2st14, Dosidicus gigas [Lombard 2000, Lombard 2001, Coulter 2001, Lumppio 2001, Clay 2002a, Mathe 2002, Coulter 2000, Rusnak 2002, Niviere 2002, Emerson 2002, Rodrigues 2005, Berthomieu 2002, Niviere 2004, Emerson 2003, Santos-Silva 2005, Mathe 2006, Theisen 2005, Mathe 2005, Santos-Silva 2006, Molina-Heredia 2006, Huang 2007, Pereira 2007, Brines 2007, Rodrigues 2008, Todorovic 2009]
- further papers [Pinto 2010, Bonnot 2010, Bonnot 2011, Grunden 2005, Clay 2002b, Folgosa 2011, Caranto 2012, Almeida 2013, Testa 2011, Pinto 2015, Horch 2014a, Bonnot 2014, Sheng 2014, Jiang 2017]
- Fe-SOR isoform neelaredoxin; Archaeoglobus fulgidus [Rodrigues 2006]
- gene dsr; Megalodesulfovibrio gigas [Pereira 2007]
- gene nlr; Archaeoglobus fulgidus, Ignicoccus hospitalis [Bandeiras 2010, Pinho 2010]
- hyperthermophilic anaerobe; Pyrococcus furiosus [Jenney 1999]
- microaerophilic obligate human pathogen; Treponema pallidum [Jovanovic 2000]
- recombinant enzyme; Pyrococcus furiosus [Im 2005]
- strain ATCC 27774; Desulfovibrio desulfuricans [Pereira 2007]
- strict anaerobic archaeon, the oxidized enzyme exhibits a characteristic blue color that prompted the name neelaredoxin, derived from the sanskrit word for blue; Archaeoglobus fulgidus [Abreu 2000]
- AF_0344 (O29903); Archaeoglobus fulgidus, Archaeoglobus fulgidus ATCC 49558 [Pereira 2007, Sheng 2014]
- AF_0344 (O29903) (isoform 2Fe-SOR, comparison of mechanism with 1Fe-SOR isoform neelaredoxin); Archaeoglobus fulgidus [Rodrigues 2007]
- dfx (P20418) (var. Hildenborough, gene rbo); Desulfovibrio vulgaris [Pereira 2007]
- dfx (P22076); Desulfovibrio desulfuricans [Pinto 2010]
- dfx (Q46495); Desulfarculus baarsii, Desulfarculus baarsii ATCC 33931 [Adam 2004, Kovacs 2007, Pereira 2007, Brines 2007, Sheng 2014]
- dfx (Q46495) (gene sor); Desulfarculus baarsii [Mathe 2007]
- dfx (Q97GB9) (ATCC824, gene cac2450); Clostridium acetobutylicum [Riebe 2007]
- ht1 (O82795); Treponema pallidum, Treponema pallidum Nichols [Sheng 2014]
- Igni_1348 (A8AC72); Ignicoccus hospitalis, Ignicoccus hospitalis KIN4/I / DSM 18386 / JCM 14125 [Sheng 2014, Horch 2014b]
- MM_0632 (Q8PZ62); Methanosarcina mazei, Methanosarcina mazei DSM 3647 [Krätzer 2011]
- NEQ011 (Q74MF3); Nanoarchaeum equitans [Sheng 2014]
- sorA (O58810); Pyrococcus horikoshii, Pyrococcus horikoshii OT-3 [Pinto 2010, Sheng 2014]
- sorA (P82385); Pyrococcus furiosus, Pyrococcus furiosus ATCC 43587 [Yeh 2000, Pereira 2007, Brines 2007, Dey 2007, Pinto 2010, Im 2009, Clay 2003, Sheng 2014, Adams 2001]
- TM_0658 (Q9WZC6); Thermotoga maritima, Thermotoga maritima ATCC 43589, Thermotoga maritima DSM 3109 [Pereira 2007, Pinto 2010, Sheng 2014, Lakhal 2011]
- V6TJK7; Giardia intestinalis [Sousa 2015]

Reaction and mechanism:
- superoxide + reduced rubredoxin + 2 H+ = H2O2 + oxidized rubredoxin (FITR study, presence of E47 is important for the structural reorganization accompanying iron oxidation, catalytic role of K48 is purely electrostatic, guiding superoxide toward the reduced iron); Desulfarculus baarsii [Berthomieu 2002]
- superoxide + reduced rubredoxin + 2 H+ = H2O2 + oxidized rubredoxin (catalytic mechanism with the first step involving oxidative addition of superoxide to form a ferric-peroxo intermediate. The Fe spin state and the trans cysteinate ligand play an important role in effecting superoxide reduction and peroxide release); Pyrococcus furiosus [Clay 2003]
- superoxide + reduced rubredoxin + 2 H+ = H2O2 + oxidized rubredoxin (enzyme active site structure and mechanism); Methanothermobacter thermautotrophicus, Desulfovibrio desulfuricans, Megalodesulfovibrio gigas, Treponema pallidum, Pyrococcus furiosus, Archaeoglobus fulgidus, Desulfarculus baarsii, Desulfovibrio vulgaris, Thermotoga maritima [Pereira 2007]
- superoxide + reduced rubredoxin + 2 H+ = H2O2 + oxidized rubredoxin (enzyme active site structure and mechanism, catalytic cycle involving iron complexes, overview); Desulfovibrio desulfuricans, Treponema palladium, Pyrococcus furiosus, Desulfarculus baarsii [Brines 2007]
- superoxide + reduced rubredoxin + 2 H+ = H2O2 + oxidized rubredoxin (enzyme active site structure and mechanism, proposed mechanism for SOR-catalyzed reduction of superoxide via hydroperoxo and solvent-bound intermediates, catalytic cycle involving iron complexes, overview); Desulfarculus baarsii [Kovacs 2007]
- superoxide + reduced rubredoxin + 2 H+ = H2O2 + oxidized rubredoxin (in absence of O2.-, reduction potential and absorption spectrum of the iron center II exhibit a pH transition. First reaction intermediate is an iron(III)-peroxo species, second intermediate is an iron(III)-hydroperoxo species); Desulfarculus baarsii [Niviere 2004]
- superoxide + reduced rubredoxin + 2 H+ = H2O2 + oxidized rubredoxin (presence of Fe(NHis)4(SCys) site is sufficient to catalyze reduction of the intracellular superoxide to nonlethal levels); Desulfovibrio vulgaris [Emerson 2003]
- superoxide + reduced rubredoxin + 2 H+ = H2O2 + oxidized rubredoxin (reaction mechanism involves the diffusion-limited encounter of superoxide with the reduced iron site and concomitant formation of an Fe3+-(hydro)peroxo adduct that, upon protonation, leads to the formation of hydrogen peroxide. By the end of this process, a glutamate residue coordinates the ferric ion, acting as a sixth ligand); Nanoarchaeum equitans [Rodrigues 2008]
- superoxide + reduced rubredoxin + 2 H+ = H2O2 + oxidized rubredoxin (reaction mechanism of SOR involving transfer of an electron and two protons to superoxide to form hydrogen peroxide, kinetic mechanism, detailed overview); Pyrococcus furiosus [Dey 2007]
- superoxide + reduced rubredoxin + 2 H+ = H2O2 + oxidized rubredoxin (reaction mechanism of the SOR with superoxide, overview); Desulfarculus baarsii [Bonnot 2010]
- superoxide + reduced rubredoxin + 2 H+ = H2O2 + oxidized rubredoxin (reaction mechanism, geometry of the catalytic center, oxidative cycle/reductive pathway, overview); Pyrococcus furiosus, Desulfovibrio desulfuricans [Pinto 2010]
- superoxide + reduced rubredoxin + 2 H+ = H2O2 + oxidized rubredoxin (reaction mechanism, oxidative cycle/reductive pathway, overview); Desulfovibrio vulgaris, Archaeoglobus fulgidus, Megalodesulfovibrio gigas, Treponema pallidum, Desulfarculus baarsii, Nanoarchaeum equitans, Thermotoga maritima, Pyrococcus horikoshii [Pinto 2010]
- superoxide + reduced rubredoxin + 2 H+ = H2O2 + oxidized rubredoxin (reaction mechanism, the active center of SORs consists of a ferrous ion coordinated by four histidines and one cysteine in a square-pyramidal geometry, formation of a hydroxo-iron ligated species upon the decay of the first transient species followed by conversion to the final species upon binding of the glutamate sixth ligand, phosphate can serve as an exogenous sixth ligand, overview); Archaeoglobus fulgidus [Rodrigues 2007]
- superoxide + reduced rubredoxin + 2 H+ = H2O2 + oxidized rubredoxin (reduction of superoxide may proceed through Fe3+-peroxo intermediates); Desulfarculus baarsii [Mathe 2002]
- superoxide + reduced rubredoxin + 2 H+ = H2O2 + oxidized rubredoxin (steady state kinetics, diffusion-controlled reaction of reduced enzyme with superoxide is the slowest process during turnover, neither ligation nor deligation of the active site carboxylate limits turnover rate); Desulfovibrio vulgaris [Emerson 2003]
- superoxide + reduced rubredoxin + 2 H+ = H2O2 + oxidized rubredoxin (stopped-flow kinetics of electron transfer, second-order rate constant of 10 million M-1 s-1 at 10°C and pH 7.2); Archaeoglobus fulgidus [Rodrigues 2005]
- superoxide + reduced rubredoxin + 2 H+ = H2O2 + oxidized rubredoxin (the initial reaction between O2- and Archaeoglobus fulgidus neelaredoxin leads to a short-lived transient that immediately disappears to yield a solvent-bound ferric species in acid-base equilibrium. The final step corresponds to the slow binding of the glutamate sixth ligand to the oxidized iron, a process that may be bypassed during in vivo catalytic turnover of the enzyme); Archaeoglobus fulgidus [Rodrigues 2006]
- superoxide + reduced rubredoxin + 2 H+ = H2O2 + oxidized rubredoxin (the initial reaction involves the formation of a short-lived transient that decays by a proton-dependent step. This process generates an Fe3+OH species, which is converted to a glutamate-bound one. The function of center I of Dfx remains to be elucidated. The completion of the catalytic cycle of SOR, which involves the re-reduction of the active site, can be attained by reduced rubredoxin); Archaeoglobus fulgidus [Rodrigues 2007]
- superoxide + reduced rubredoxin + 2 H+ = H2O2 + oxidized rubredoxin (the iron in the actice site is coordinated through a bent cyano bridge, photo-reduction from FeIII to FeII induces an expansion of the enzyme active site); Desulfarculus baarsii [Adam 2004]
- superoxide + reduced rubredoxin + 2 H+ = H2O2 + oxidized rubredoxin (very fast bimolecular reaction of iron center II with superoxide, followed by the formation of two successive intermediate species); Desulfarculus baarsii [Lombard 2001]

Natural substrates and products:
- in contrast to superoxide dismutases, EC 1.15.1.1, SORs do not catalyze the dismutation reaction of superoxide, but catalyze a one-electron reduction of superoxide to produce H2O2, without formation of O2, electron transfer mechanisms, detailed overview; Desulfarculus baarsii [Bonnot 2011]
- in times of oxidative stress, enzyme efficiently diverts intracellular reducing equivalents to superoxide; Desulfovibrio vulgaris [Emerson 2003]
- reduced desulforedoxin + superoxide + 2 H+ -> desulforedoxin + H2O2; Desulfovibrio vulgaris, Desulfovibrio vulgaris Hildenborough, Megalodesulfovibrio gigas [Folgosa 2011, Almeida 2013]
- reduced rubredoxin + superoxide + 2 H+ -> rubredoxin + H2O2; Desulfovibrio vulgaris, Archaeoglobus fulgidus, Megalodesulfovibrio gigas, Treponema pallidum, Desulfarculus baarsii, Nanoarchaeum equitans, Pyrococcus furiosus, Thermotoga maritima, Pyrococcus horikoshii, Desulfovibrio desulfuricans, Pyrococcus horikoshii OT-3, Desulfovibrio vulgaris Hildenborough, Treponema denticola, Treponema denticola 35405, Giardia intestinalis, Giardia intestinalis WB clone C6 [Pinto 2010, Bonnot 2010, Bonnot 2011, Im 2009, Folgosa 2011, Caranto 2012, Almeida 2013, Testa 2011]
- reduced rubredoxin + superoxide + 2 H+ -> rubredoxin + H2O2 (superoxide reductase mediates reduction of superoxide to hydrogen peroxide in an NADPH-dependent manner via a coupled reaction between NAD(P)H:rubredoxin oxidoreductase, rubredoxin, and superoxide reductase); Pyrococcus furiosus [Grunden 2005]
- reduced rubredoxin + superoxide + 2 H+ -> rubredoxin + H2O2 (the enzyme may contribute to the protection of cells from oxygen radicals formed by flavoproteins during periodic exposure to oxygen in natural environments); Methanosarcina mazei, Methanosarcina mazei DSM 3647 [Krätzer 2011]
- reduced rubredoxin + superoxide + H+ -> oxidized rubredoxin + H2O2 (blue non-heme iron enzyme that functions in anaerobic microbes as a defense mechanism against reactive oxygen species by catalyzing the reduction of superoxide to H2O2); Pyrococcus furiosus [Yeh 2000]
- reduced rubredoxin + superoxide + H+ -> oxidized rubredoxin + H2O2 (rubredoxin is assumed to be the physiological electron carrier); Pyrococcus furiosus [Jenney 1999, Rusnak 2002]
- reduced rubredoxin + superoxide + H+ -> rubredoxin + H2O2; Archaeoglobus fulgidus, Desulfarculus baarsii, Desulfovibrio vulgaris, Methanothermobacter thermautotrophicus, Desulfovibrio desulfuricans, Megalodesulfovibrio gigas, Treponema pallidum, Pyrococcus furiosus, Thermotoga maritima, Treponema palladium [Rodrigues 2007, Kovacs 2007, Huang 2007, Pereira 2007, Brines 2007, Dey 2007]
- reduced rubredoxin + superoxide + H+ -> rubredoxin + H2O2 (desulfoferrodoxin is the key factor in the superoxide reductase dependent part of an alternative pathway for detoxification of reactive oxygen species in this obligate anaerobic bacterium); Clostridium acetobutylicum [Riebe 2007]
- reduced rubredoxin + superoxide + H+ -> rubredoxin + H2O2 (superoxide scavenging by superoxide reductases constitutes an alternative detoxifying system to the canonical superoxide dismutases, instead of dismutating superoxide, SORs catalyse only the reductive reaction, forming hydrogen peroxide as a product); Nanoarchaeum equitans [Rodrigues 2008]
- reduced rubredoxin + superoxide + H+ -> rubredoxin + H2O2 (the enzyme catalyzes the one-electron reduction of O2 to H2O2, providing an antioxidant defense in some bacteria); Desulfarculus baarsii [Mathe 2007]
- superoxide + reduced acceptor + 2 H+ -> H2O2 + oxidized acceptor; Giardia intestinalis, Desulfovibrio desulfuricans, Desulfovibrio vulgaris, Archaeoglobus fulgidus, Dosidicus gigas, Pyrococcus furiosus, Desulfarculus baarsii, Thermotoga maritima, Pyrococcus horikoshii, Nanoarchaeum equitans, Ignicoccus hospitalis, Treponema pallidum, Archaeoglobus fulgidus ATCC 49558, Ignicoccus hospitalis KIN4/I / DSM 18386 / JCM 14125, Pyrococcus furiosus ATCC 43587, Desulfarculus baarsii ATCC 33931, Thermotoga maritima ATCC 43589, Treponema pallidum Nichols [Sousa 2015, Sheng 2014, Horch 2014b]
- superoxide + reduced rubredoxin + 2 H+ -> H2O2 + oxidized rubredoxin; Desulfarculus baarsii, Desulfarculus baarsii ATCC 33931 / DSM 2075 / VKM B-1802 / 2st14 [Bonnot 2014]

Substrates and products:
- a cysteinate sulfur bound to the iron site, as well as the positioning of the metal ion on the surface versus the interior of the protein, alters the function of Fe-superoxide reductase relative to Fe-superoxide dimutase; Desulfarculus baarsii [Kovacs 2007]
- artificial reduction of the SOR iron active site using the NADPH:flavodoxin oxidoreductase from Escherichia coli; Desulfarculus baarsii [Bonnot 2011]
- comparison of superoxide reductase with superoxide dismutase, biomimetic models of SOR, overview; Desulfovibrio desulfuricans, Treponema palladium, Pyrococcus furiosus, Desulfarculus baarsii [Brines 2007]
- enzyme has O2 radical detoxification activity, catalyzed by the SOR-ferrocyanide complex, which does not conduct to the production of the toxic H2O2 species; Desulfarculus baarsii [Molina-Heredia 2006]
- nitric oxide is used as a substrate analog to explore the structural and electronic determinants of enzymatic superoxide reduction at the mononuclear iron active site of Pyrococcus furiosus superoxide reductase through the use of EPR, resonance Raman, Fourier transform IR, UV-visible absorption, and variabletemperature variable-field magnetic CD spectroscopies; Pyrococcus furiosus [Clay 2003]
- photochemical properties of the SOR reaction intermediates, overview; Desulfarculus baarsii [Bonnot 2010]
- redox properties of SOR's catalytic center, overview; Archaeoglobus fulgidus, Megalodesulfovibrio gigas, Treponema pallidum, Desulfarculus baarsii, Nanoarchaeum equitans, Desulfovibrio desulfuricans [Pinto 2010]
- structure-function relationship, overview; Methanothermobacter thermautotrophicus, Desulfovibrio desulfuricans, Megalodesulfovibrio gigas, Treponema pallidum, Pyrococcus furiosus, Archaeoglobus fulgidus, Desulfarculus baarsii, Desulfovibrio vulgaris, Thermotoga maritima [Pereira 2007]
- reduced acceptor + superoxide + H+ -> acceptor + H2O2 (enzyme can be fully reduced upon addition of NADH or NADPH under anaerobic conditions); Archaeoglobus fulgidus [Abreu 2000]
- reduced acceptor + superoxide -> acceptor + H2O2 + O2 (enzyme is able to both reduce and dismutate superoxide); Archaeoglobus fulgidus [Abreu 2000]
- reduced cytochrome c + superoxide + 2 H+ -> oxidized cytochrome c + H2O2 (oxygen cannot function as an electron acceptor); Methanosarcina mazei, Methanosarcina mazei DSM 3647 [Krätzer 2011]
- reduced cytochrome c + superoxide + H+ -> cytochrome c + H2O2; Pyrococcus furiosus [Jenney 1999, Rusnak 2002]
- reduced cytochrome c + superoxide + H+ -> cytochrome c + H2O2 (enzyme shows only very weak superoxide dismutase activity); Treponema pallidum, Desulfarculus baarsii [Jovanovic 2000, Lombard 2000, Rusnak 2002]
- reduced rubredoxin + superoxide + 2 H+ -> oxidized rubredoxin + H2O2 (reduced rubredoxin from Clostridium acetobutylicum); Methanosarcina mazei, Methanosarcina mazei DSM 3647 [Krätzer 2011]
- reduced rubredoxin + superoxide + 2 H+ -> rubredoxin + H2O2; Pyrococcus furiosus [Grunden 2005]
- reduced rubredoxin + superoxide + 2 H+ -> rubredoxin + H2O2 (the active site consists of an unusual non-heme Fe2+ center in a [His4 Cys1] square pyramidal pentacoordination, the reaction procedes via a Fe3+-peroxo intermediate); Desulfarculus baarsii [Mathe 2007]
- reduced rubredoxin + superoxide + 2 H+ -> rubredoxin + H2O2 (the mononuclear iron center with an FeN4S1 coordination catalyzes the one electron reduction of superoxide to form hydrogen peroxide in presence of an additional rubredoxin-like desulforedoxin iron center); Desulfarculus baarsii [Bonnot 2011]
- reduced rubredoxin + superoxide + 2 H+ -> rubredoxin + H2O2 (with NADH); Treponema denticola, Treponema denticola 35405 [Caranto 2012]
- reduced rubredoxin + superoxide + H+ -> rubredoxin + H2O2; Desulfovibrio vulgaris, Pyrococcus furiosus, Nanoarchaeum equitans [Coulter 2001, Rusnak 2002, Rodrigues 2008]
- reduced rubredoxin + superoxide + H+ -> rubredoxin + H2O2 (2 type I rubredoxins); Archaeoglobus fulgidus [Rodrigues 2005]
- reduced rubredoxin + superoxide + H+ -> rubredoxin + H2O2 (SOR is a non-heme iron enzyme that reduces superoxide to peroxide at a diffusion-controlled rate, thiolate acts as a covalent anionic ligand. Replacing the thiolate with a neutral noncovalent ligand makes protonation very endothermic and greatly raises the reduction potential,overview); Pyrococcus furiosus [Dey 2007]
- reduced rubredoxin + superoxide + H+ -> rubredoxin + H2O2 (SORs are nonheme iron-containing enzymes that remove superoxide by reducing it to hydrogen peroxide); Archaeoglobus fulgidus [Rodrigues 2007]
- reduced rubredoxin + superoxide + H+ -> rubredoxin + H2O2 (desulfoferrodoxin functions as a superoxide reductase); Clostridium acetobutylicum [Riebe 2007]
- reduced rubredoxin + superoxide + H+ -> rubredoxin + H2O2 (functionally important residues are Glu14, Lys15, His16, His41, His51, His118, Ile49, and Cys111, mechanistic aspects of biological superoxide anion reduction, overview); Pyrococcus furiosus [Pereira 2007]
- reduced rubredoxin + superoxide + H+ -> rubredoxin + H2O2 (functionally important residues are Glu15, Lys16, His17, His45, His51, His118, Ile53, and Cys115, mechanistic aspects of biological superoxide anion reduction, overview); Thermotoga maritima [Pereira 2007]
- reduced rubredoxin + superoxide + H+ -> rubredoxin + H2O2 (functionally important residues are Glu46, Lys47, His48, His68, His74, His118, Ile76, and Cys115, mechanistic aspects of biological superoxide anion reduction, overview); Desulfovibrio desulfuricans [Pereira 2007]
- reduced rubredoxin + superoxide + H+ -> rubredoxin + H2O2 (functionally important residues are Glu47, Lys48, His49, His69, His75, His119, Ile77, and Cys116, mechanistic aspects of biological superoxide anion reduction, overview); Desulfarculus baarsii, Desulfovibrio vulgaris [Pereira 2007]
- reduced rubredoxin + superoxide + H+ -> rubredoxin + H2O2 (functionally important residues are Glu48, Lys49, His50, His70, His76, His122, Ile78, and Cys119, mechanistic aspects of biological superoxide anion reduction, overview); Treponema pallidum [Pereira 2007]
- reduced rubredoxin + superoxide + H+ -> rubredoxin + H2O2 (mechanistic aspects of biological superoxide anion reduction, overview); Methanothermobacter thermautotrophicus, Megalodesulfovibrio gigas, Archaeoglobus fulgidus [Pereira 2007]
- reduced rubredoxin + superoxide + H+ -> rubredoxin + H2O2 (probably via a ferric-hydroperoxo intermediate, which decays smoothly to the resting ferric active site with no other detectable intermediates, solvent proton donation occurs in the rate-determining step of dead time intermediate decay and neither of the conserved pocket residues, Glu47 or Lys48, functions as a rate-determining proton donor between pH 6.0 and pH 8.0); Desulfovibrio vulgaris [Huang 2007]
- reduced rubredoxin + superoxide + H+ -> rubredoxin + H2O2 (rubredoxin is assumed to be the physiological electron carrier); Pyrococcus furiosus [Jenney 1999]

References:
[Jenney 1999] Jenney, F.E., Jr.; Verhagen, M.F.J.M.; Cui, X.; Adams, M.W.W. Anaerobic microbes: oxygen detoxification without superoxide dismutase (1999), Science, 286, 306-309.
[Jovanovic 2000] Jovanovic, T.; Ascenso, C.; Hazlett, K.R.O.; Sikkink, R.; Krebs, C.; Litwiller, R.; Benson, L.M.; Moura, I.; Moura, J.J.G.; Radolf, J.D.; Huynh, B.H.; Naylor, S.; Rusnak, F. Neelaredoxin, an iron-binding protein from the syphilis spirochete, Treponema pallidum, is a superoxide reductase (2000), J. Biol. Chem., 275, 28439-28448.
[Lombard 2000] Lombard, M.; Fontecave, M.; Touati, D.; Niviere, V. Reaction of the desulfoferrodoxin from Desulfoarculus baarsii with superoxide anion. Evidence for a superoxide reductase activity (2000), J. Biol. Chem., 275, 115-121.
[Abreu 2000] Abreu, I.A.; Saraiva, L.M.; Carita, J.; Huber, H.; Stetter, K.O.; Cabelli, D.; Teixeira, M. Oxygen detoxification in the strict anaerobic archaeon Archaeoglobus fulgidus: superoxide scavenging by Neelaredoxin (2000), Mol. Microbiol., 38, 322-334.
[Yeh 2000] Yeh, A.P.; Hu, Y.; Jenney, F.E., Jr.; Adams, M.W.W.; Rees, D.C. Structures of the superoxide reductase from Pyrococcus furiosus in the oxidized and reduced states (2000), Biochemistry, 39, 2499-2508.
[Lombard 2001] Lombard, M.; Houee-Levin, C.; Touati, D.; Fontecave, M.; Niviere, V. Superoxide reductase from Desulfoarculus baarsii: reaction mechanism and role of glutamate 47 and lysine 48 in catalysis (2001), Biochemistry, 40, 5032-5040.
[Coulter 2001] Coulter, E.D.; Kurtz, D.M., Jr. A role for rubredoxin in oxidative stress protection in Desulfovibrio vulgaris: catalytic electron transfer to rubrerythrin and two-iron superoxide reductase (2001), Arch. Biochem. Biophys., 394, 76-86.
[Lumppio 2001] Lumppio, H.L.; Shenvi, N.V.; Summers, A.O.; Voordouw, G.; Kurtz, D.M., Jr. Rubrerythrin and rubredoxin oxidoreductase in Desulfovibrio vulgaris: a novel oxidative stress protection system (2001), J. Bacteriol., 183, 101-108.
[Clay 2002a] Clay, M.D.; Jenney, F.E., Jr.; Hagedoorn, P.L.; George, G.N.; Adams, M.W.W.; Johnson, M.K. Spectroscopic studies of Pyrococcus furiosus superoxide reductase: implications for active-site structures and the catalytic mechanism (2002), J. Am. Chem. Soc., 124, 788-805.
[Mathe 2002] Mathe, C.; Mattioli, T.A.; Horner, O.; Lombard, M.; Latour, J.M.; Fontecave, M.; Niviere, V. Identification of iron(III) peroxo species in the active site of the superoxide reductase SOR from Desulfoarculus baarsii (2002), J. Am. Chem. Soc., 124, 4966-4967.
[Coulter 2000] Coulter, E.D.; Emerson, J.P.; Kurtz, D.M., Jr.; Cabelli, D.E. Superoxide reactivity of rubredoxin oxidoreductase (desulfoferrodoxin) from Desulfovibrio vulgaris: a pulse radiolysis study (2000), J. Am. Chem. Soc., 122, 11555-11556.
[Rusnak 2002] Rusnak, F.; Ascenso, C.; Moura, I.; Moura, J.J.G. Superoxide reductase activities of neelaredoxin and desulfoferrodoxin metalloproteins (2002), Methods Enzymol., 349, 243-258.
[Niviere 2002] Niviere, V.; Lombard, M. Superoxide reductase from Desulfoarculus baarsii (2002), Methods Enzymol., 349, 123-129.
[Emerson 2002] Emerson, J.P.; Coulter, E.D.; Cabelli, D.E.; Phillips, R.S.; Kurtz, D.M., Jr. Kinetics and mechanism of superoxide reduction by two-iron superoxide reductase from Desulfovibrio vulgaris (2002), Biochemistry, 41, 4348-4357.
[Rodrigues 2005] Rodrigues, J.V.; Abreu, I.A.; Saraiva, L.M.; Teixeira, M. Rubredoxin acts as an electron donor for neelaredoxin in Archaeoglobus fulgidus (2005), Biochem. Biophys. Res. Commun., 329, 1300-1305.
[Berthomieu 2002] Berthomieu, C.; Dupeyrat, F.; Fontecave, M.; Vermeglio, A.; Niviere, V. Redox-dependent structural changes in the superoxide reductase from Desulfoarculus baarsii and Treponema pallidum: a FTIR study (2002), Biochemistry, 41, 10360-10368.
[Niviere 2004] Niviere, V.; Asso, M.; Weill, C.O.; Lombard, M.; Guigliarelli, B.; Favaudon, V.; Houee-Levin, C. Superoxide reductase from Desulfoarculus baarsii: identification of protonation steps in the enzymatic mechanism (2004), Biochemistry, 43, 808-818.
[Emerson 2003] Emerson, J.P.; Cabelli, D.E.; Kurtz, D.M., Jr. An engineered two-iron superoxide reductase lacking the [Fe(SCys)4] site retains its catalytic properties in vitro and in vivo (2003), Proc. Natl. Acad. Sci. USA, 100, 3802-3807.
[Adam 2004] Adam, V.; Royant, A.; Niviere, V.; Molina-Heredia, F.P.; Bourgeois, D. Structure of superoxide reductase bound to ferrocyanide and active site expansion upon X-ray-induced photo-reduction (2004), Structure, 12, 1729-1740.
[Santos-Silva 2005] Santos-Silva, T.; Trincao, J.; Carvalho, A.L.; Bonifacio, C.; Auchere, F.; Moura, I.; Moura, J.J.; Romao, M.J. Superoxide reductase from the syphilis spirochete Treponema pallidum: crystallization and structure determination using soft X-rays (2005), Acta Crystallogr. Sect. F, 61, 967-970.
[Rodrigues 2006] Rodrigues, J.V.; Abreu, I.A.; Cabelli, D.; Teixeira, M. Superoxide reduction mechanism of Archaeoglobus fulgidus one-iron superoxide reductase (2006), Biochemistry, 45, 9266-9278.
[Mathe 2006] Mathe, C.; Niviere, V.; Houee-Levin, C.; Mattioli, T.A. Fe(3+)-eta(2)-peroxo species in superoxide reductase from Treponema pallidum. Comparison with Desulfoarculus baarsii (2006), Biophys. Chem., 119, 38-48.
[Im 2005] Im, Y.J.; Ji, M.; Lee, A.M.; Boss, W.F.; Grunden, A.M. Production of a thermostable archaeal superoxide reductase in plant cells (2005), FEBS Lett., 579, 5521-5526.
[Theisen 2005] Theisen, R.M.; Kovacs, J.A. Role of protons in superoxide reduction by a superoxide reductase analogue (2005), Inorg. Chem., 44, 1169-1171.
[Mathe 2005] Mathe, C.; Niviere, V.; Mattioli, T.A. Fe3+-hydroxide ligation in the superoxide reductase from Desulfoarculus baarsii is associated with pH dependent spectral changes (2005), J. Am. Chem. Soc., 127, 16436-16441.
[Santos-Silva 2006] Santos-Silva, T.; Trincao, J.; Carvalho, A.L.; Bonifacio, C.; Auchere, F.; Raleiras, P.; Moura, I.; Moura, J.J.; Romao, M.J. The first crystal structure of class III superoxide reductase from Treponema pallidum (2006), J. Biol. Inorg. Chem., 11, 548-558.
[Rodrigues 2007] Rodrigues, J.V.; Saraiva, L.M.; Abreu, I.A.; Teixeira, M.; Cabelli, D.E. Superoxide reduction by Archaeoglobus fulgidus desulfoferrodoxin: comparison with neelaredoxin (2007), J. Biol. Inorg. Chem., 12, 248-256.
[Molina-Heredia 2006] Molina-Heredia, F.P.; Houee-Levin, C.; Berthomieu, C.; Touati, D.; Tremey, E.; Favaudon, V.; Adam, V.; Niviere, V. Detoxification of superoxide without production of H2O2: antioxidant activity of superoxide reductase complexed with ferrocyanide (2006), Proc. Natl. Acad. Sci. USA, 103, 14750-14755.
[Kovacs 2007] Kovacs, J.A.; Brines, L.M. Understanding how the thiolate sulfur contributes to the function of the non-heme iron enzyme superoxide reductase (2007), Acc. Chem. Res., 40, 501-509.
[Huang 2007] Huang, V.W.; Emerson, J.P.; Kurtz, D.M. Reaction of Desulfovibrio vulgaris two-iron superoxide reductase with superoxide: insights from stopped-flow spectrophotometry (2007), Biochemistry, 46, 11342-11351.
[Pereira 2007] Pereira, A.S.; Tavares, P.; Folgosa, F.; Almeida, R.M.; Moura, I.; Moura, J.J. Superoxide reductases (2007), Eur. J. Inorg. Chem., 2007, 2569-2581.
[Brines 2007] Brines, L.M.; Kovacs, J.A. Understanding the mechanism of superoxide reductase promoted reduction of superoxide (2007), Eur. J. Inorg. Chem., 2007, 29-38.
[Riebe 2007] Riebe, O.; Fischer, R.J.; Bahl, H. Desulfoferrodoxin of Clostridium acetobutylicum functions as a superoxide reductase (2007), FEBS Lett., 581, 5605-5610.
[Dey 2007] Dey, A.; Jenney, F.E.; Adams, M.W.; Johnson, M.K.; Hodgson, K.O.; Hedman, B.; Solomon, E.I. Sulfur K-edge X-ray absorption spectroscopy and density functional theory calculations on superoxide reductase: role of the axial thiolate in reactivity (2007), J. Am. Chem. Soc., 129, 12418-12431.
[Mathe 2007] Mathe, C.; Weill, C.O.; Mattioli, T.A.; Berthomieu, C.; Houee-Levin, C.; Tremey, E.; Niviere, V. Assessing the role of the active-site cysteine ligand in the superoxide reductase from Desulfoarculus baarsii (2007), J. Biol. Chem., 282, 22207-22216.
[Rodrigues 2008] Rodrigues, J.V.; Victor, B.L.; Huber, H.; Saraiva, L.M.; Soares, C.M.; Cabelli, D.E.; Teixeira, M. Superoxide reduction by Nanoarchaeum equitans neelaredoxin, an enzyme lacking the highly conserved glutamate iron ligand (2008), J. Biol. Inorg. Chem., 13, 219-228.
[Todorovic 2009] Todorovic, S.; Rodrigues, J.V.; Pinto, A.F.; Thomsen, C.; Hildebrandt, P.; Teixeira, M.; Murgida, D.H. Resonance Raman study of the superoxide reductase from Archaeoglobus fulgidus, E12 mutants and a natural variant (2009), Phys. Chem. Chem. Phys., 11, 1809-1815.
[Bandeiras 2010] Bandeiras, T.M.; Romao, C.V.; Rodrigues, J.V.; Teixeira, M.; Matias, P.M. Purification, crystallization and X-ray crystallographic analysis of Archaeoglobus fulgidus neelaredoxin (2010), Acta Crystallogr. Sect. F, 66, 316-319.
[Pinho 2010] Pinho, F.G.; Romao, C.V.; Pinto, A.F.; Saraiva, L.M.; Huber, H.; Matias, P.M.; Teixeira, M.; Bandeiras, T.M. Cloning, purification, crystallization and X-ray crystallographic analysis of Ignicoccus hospitalis neelaredoxin (2010), Acta Crystallogr. Sect. F, 66, 605-607.
[Pinto 2010] Pinto, A.; Rodrigues, J.; Teixeira, M. Reductive elimination of superoxide: Structure and mechanism of superoxide reductases (2010), Biochim. Biophys. Acta, 1804, 285-297.
[Bonnot 2010] Bonnot, F.; Houee-Levin, C.; Favaudon, V.; Niviere, V. Photochemical processes observed during the reaction of superoxide reductase from Desulfoarculus baarsii with superoxide. Re-evaluation of the reaction mechanism (2010), Biochim. Biophys. Acta, 1804, 762-767.
[Bonnot 2011] Bonnot, F.; Duval, S.; Lombard, M.; Valton, J.; Houee-Levin, C.; Niviere, V. Intermolecular electron transfer in two-iron superoxide reductase: a putative role for the desulforedoxin center as an electron donor to the iron active site (2011), J. Biol. Inorg. Chem., 16, 889-898.
[Grunden 2005] Grunden, A.M.; Jenney, F.E.; Ma, K.; Ji, M.; Weinberg, M.V.; Adams, M.W. In vitro reconstitution of an NADPH-dependent superoxide reduction pathway from Pyrococcus furiosus (2005), Appl. Environ. Microbiol., 71, 1522-1530.
[Clay 2002b] Clay, M.D.; Jenney, F.E.; Noh, H.J.; Hagedoorn, P.L.; Adams, M.W.; Johnson, M.K. Resonance Raman characterization of the mononuclear iron active-site vibrations and putative electron transport pathways in Pyrococcus furiosus superoxide reductase (2002), Biochemistry, 41, 9833-9841.
[Im 2009] Im, Y.J.; Ji, M.; Lee, A.; Killens, R.; Grunden, A.M.; Boss, W.F. Expression of Pyrococcus furiosus superoxide reductase in Arabidopsis enhances heat tolerance (2009), Plant Physiol., 151, 893-904.
[Clay 2003] Clay, M.D.; Cosper, C.A.; Jenney, F.E.; Adams, M.W.; Johnson, M.K. Nitric oxide binding at the mononuclear active site of reduced Pyrococcus furiosus superoxide reductase (2003), Proc. Natl. Acad. Sci. USA, 100, 3796-3801.
[Folgosa 2011] Folgosa, F.; Cordas, C.M.; Santos, J.A.; Pereira, A.S.; Moura, J.J.; Tavares, P.; Moura, I. New spectroscopic and electrochemical insights on a class I superoxide reductase: evidence for an intramolecular electron-transfer pathway (2011), Biochem. J., 438, 485-494.
[Caranto 2012] Caranto, J.D.; Gebhardt, L.L.; MacGowan, C.E.; Limberger, R.J.; Kurtz, D.M. Treponema denticola superoxide reductase: in vivo role, in vitro reactivities, and a novel [Fe(Cys)(4)] site (2012), Biochemistry, 51, 5601-5610.
[Almeida 2013] Almeida, R.M.; Turano, P.; Moura, I.; Moura, J.J.; Pauleta, S.R. Superoxide reductase: different interaction modes with its two redox partners (2013), ChemBioChem, 14, 1858-1866.
[Krätzer 2011] Krätzer, C.; Welte, C.; Dörner, K.; Friedrich, T.; Deppenmeier, U. Methanoferrodoxin represents a new class of superoxide reductase containing an iron-sulfur cluster (2011), FEBS J., 278, 442-451.
[Testa 2011] Testa, F.; Mastronicola, D.; Cabelli, D.E.; Bordi, E.; Pucillo, L.P.; Sarti, P.; Saraiva, L.M.; Giuffre, A.; Teixeira, M. The superoxide reductase from the early diverging eukaryote Giardia intestinalis (2011), Free Radic. Biol. Med., 51, 1567-1574.
[Pinto 2015] Pinto, A.F.; Romao, C.V.; Pinto, L.C.; Huber, H.; Saraiva, L.M.; Todorovic, S.; Cabelli, D.; Teixeira, M. Superoxide reduction by a superoxide reductase lacking the highly conserved lysine residue (2015), J. Biol. Inorg. Chem., 20, 155-164.
[Horch 2014a] Horch, M.; Pinto, A.F.; Utesch, T.; Mroginski, M.A.; Romao CV, Teixeira M, Hildebrandt P, Zebger I. Reductive activation and structural rearrangement in superoxide reductase: a combined infrared spectroscopic and computational study (2014), Phys. Chem. Chem. Phys., 16, 14220-14230.
[Sousa 2015] Sousa, C.M.; Carpentier, P.; Matias, P.M.; Testa, F.; Pinho, F.; Sarti, P.; Giuffre, A.; Bandeiras, T.M.; Romao, C.V. Superoxide reductase from Giardia intestinalis structural characterization of the first SOR from a eukaryotic organism shows an iron centre that is highly sensitive to photoreduction (2015), Acta Crystallogr. Sect. D, 71, 2236-2247 .
[Bonnot 2014] Bonnot, F.; Tremey, E.; von Stetten, D.; Rat, S.; Duval, S.; Carpentier, P.; Clemancey, M.; Desbois, A.; Niviere, V. Formation of high-valent iron-oxo species in superoxide reductase characterization by resonance Raman spectroscopy (2014), Angew. Chem. Int. Ed. Engl., 53, 5926-5930 .
[Sheng 2014] Sheng, Y.; Abreu, I.; Cabelli, D.; Maroney, M.; Miller, A.; Teixeira, M.; Valentine, J. Superoxide dismutases and superoxide reductases (2014), Chem. Rev., 114, 3854-3918 .
[Jiang 2017] Jiang, L.; Huang, C.; Wang, B.; Guo, H.; Sun, Q.; Xia, F.; Xu, G.; Xia, Q. Enhanced heat tolerance in transgenic silkworm via overexpression of Pyrococcus furiosus superoxide reductase (2017), Insect Biochem. Mol. Biol., 92, 40-44 .
[Adams 2001] Adams, M.; Holden, J.; Menon, A.; Schut, G.; Grunden, A.; Hou, C.; Hutchins, A.; Jenney F.E., J.; Kim, C.; Ma, K.; Pan, G.; Roy, R.; Sapra, R.; Story, S.; Verhagen, M. Key role for sulfur in peptide metabolism and in regulation of three hydrogenases in the hyperthermophilic archaeon Pyrococcus furiosus (2001), J. Bacteriol., 183, 716-724 .
[Horch 2014b] Horch, M.; Pinto, A.; Mroginski, M.; Teixeira, M.; Hildebrandt, P.; Zebger, I. Metal-induced histidine deprotonation in biocatalysis? Experimental and theoretical insights into superoxide reductase (2014), RSC Adv., 4, 54091-54095 .
[Lakhal 2011] Lakhal, R.; Auria, R.; Davidson, S.; Ollivier, B.; Durand, M.; Dolla, A.; Hamdi, M.; Combet-Blanc, Y. Oxygen uptake rates in the hyperthermophilic anaerobe Thermotoga maritima grown in a bioreactor under controlled oxygen exposure Clues to its defence strategy against oxidative stress (2011), Arch. Microbiol., 193, 429-438 .